4-hydroxybenzyl isothiocyanate (cpd34588) in ModelSEED biochemistry

formula C8H7NOS, charge 0, mass 165.209; SMILES Oc1ccc(CN=C=S)cc1; InChIKey ATKWJXUJUNLTFU-UHFFFAOYSA-N

MetaCyc CPD-20056

Formed in:
- H+ + Thiocyanate + 4-Hydroxy-benzylalcohol => H2O + 4-hydroxybenzyl isothiocyanate (rxn41312)
- (E)-2-(4-hydroxyphenyl)-N-(sulfonatooxy)ethenimidothioate => Sulfate + 4-hydroxybenzyl isothiocyanate (rxn47617)